Pathway figure: Construction of a complete set of Neisseria meningitidis mutants and its use for the phenotypic profiling of this human pathogen
Paper: Construction of a complete set of Neisseria meningitidis mutants and its use for the phenotypic profiling of this human pathogen. Alastair Muir, et al. Nat Commun. 2020;11:5541. PMC7606547, F4
Candidate Homo sapiens genes, from OCR of the figure and alias matching: AIR, FES, ADA, PIR, PRD, INA, DES, ECD

Caption: Essential genes were integrated into networks and metabolic pathways using primarily MetaCyc. The four basic functional groups are highlighted using the same colour code as in Supplementary Fig. 2, i.e. orange (gene/protein expression), green (genome/cell replication), blue (cell membrane/wall biogenesis) and yellow (cytosolic metabolism). The 34 essential genes that could not be clearly assigned to one of these four categories are not represented on the figure. Genes involved in the different reactions are indicated by their name or NMV_ label, in red when essential, in black when dispensable. *Genes involved in more than one pathway. Key compounds/proteins are abbreviated as follows. ACP acyl carrier protein, AIR aminoimidazole ribotide, CDP-DAG CDP-diacylglycerol, CMP-Kdo CMP-ketodeoxyoctonate, DHAP dihydroxyacetone phosphate, DPP dimethylallyl diphosphate, DXP 1-deoxyxylulose-5P, Fe-S iron-sulfur, FMN flavin mononucleotide, G3P glyceraldehyde-3P, Glu-6P glucose-6P, IMP inosine monophosphate, IPP isopentenyl diphosphate, LOS lipo-oligosaccharide, M-DAP meso-diaminopimelate, NaMN nicotinate d-ribonucleotide, OPP all-trans-octaprenyl diphosphate, PE phosphatidylethanolamine, PG phosphatidylglycerol, PHBA p-hydroxybenzoate, PRPP 5-phosphoribosyl diphosphate, Rib-5P ribulose-5P, SAM S-adenosyl-methionine, UDP-GlcNAc UDP-N-acetyl-glucosamine, UPP di-trans-poly-cis-undecaprenyl diphosphate. The corresponding datasets are listed in Supplementary Data .
